MNXR168130: reaction in the MetaNetX namespace

Reaction: 2 Fe(II)-[cytochrome b5] (MNXM1090125) + (9Z)-pentadecenoyl-CoA (MNXM146024) + O2 (MNXM735438) = 2 Fe(III)-[cytochrome b5] (MNXM1090126) + (9Z,12Z)-pentadecadienoyl-CoA (MNXM146716) + 2 H2O (WATER)
Not balanced or not checked.
Compounds:
- Fe(II)-[cytochrome b5] (MNXM1090125; rheaG:10438)
- (9Z)-pentadecenoyl-CoA (MNXM146024; chebi:74310), C36H58N7O17P3S, charge -4, SMILES CCCCC/C=C\CCCCCCCC(=O)SCCNC(=O)CCNC(=O)[C@H](O)C(C)(C)COP(=O)([O-])OP(=O)([O-])OC[C@H]1O[C@@H](N2C=NC3=C2N=CN=C3N)[C@H](O)[C@@H]1OP(=O)([O-])[O-]
- O2 (MNXM735438; chebi:15379), O2, charge 0, SMILES O=O
- Fe(III)-[cytochrome b5] (MNXM1090126; rheaG:10439)
- (9Z,12Z)-pentadecadienoyl-CoA (MNXM146716; chebi:78684), C36H56N7O17P3S, charge -4, SMILES CC/C=C\C/C=C\CCCCCCCC(=O)SCCNC(=O)CCNC(=O)[C@H](O)C(C)(C)COP(=O)([O-])OP(=O)([O-])OC[C@H]1O[C@@H](N2C=NC3=C2N=CN=C3N)[C@H](O)[C@@H]1OP(=O)([O-])[O-]
- H2O (WATER; mnx:WATER), H2O, charge 0, SMILES [H]O[H]

The same reaction in each source database:
- Rhea 42192: (9Z)-pentadecenoyl-CoA + 2 Fe(II)-[cytochrome b5] + O2 + 2 H(+) = (9Z,12Z)-pentadecadienoyl-CoA + 2 Fe(III)-[cytochrome b5] + 2 H2O
